Organism: Homo sapiens
Location: Membrane; Multi-pass membrane protein; Cell projection; cilium membrane
General function: Involved in G-protein coupled receptor activity
Specific function: Gustducin-coupled receptor for denatonium and N(6)- propyl-2-thiouracil implicated in the perception of bitter compounds in the oral cavity and the gastrointestinal tract. Signals through PLCB2 and the calcium-regulated cation channel TRPM5. In airway epithelial cells, binding of denatonium increases the intracellular calcium ion concentration and stimulates ciliary beat frequency
Domains: TAS2R (PF05296)

Associated metabolites:
Calcium

Gene Ontology:
Component: membrane part; intrinsic to membrane; integral to membrane; cell part
Function: molecular transducer activity; signal transducer activity; receptor activity; transmembrane receptor activity; g-protein coupled receptor activity
Process: sensory perception of taste; sensory perception of chemical stimulus; sensory perception; neurological system process; system process; multicellular organismal process; g-protein coupled receptor protein signaling pathway; cell surface receptor linked signaling pathway; signaling pathway; signaling

References:
PMID 12853948, PMID 10761934, PMID 15496549, PMID 10761935, PMID 12139982, PMID 11696554, PMID 12581520, PMID 19628819

Protein: Taste receptor type 2 member 4 (gene TAS2R4, UniProt Q9NYW5, HMDBP08042, locus 7q31.3-q32); also called T2R4